EC 2.6.1.5: tyrosine transaminase (BRENDA) (part 3 of 3)
Reaction: L-tyrosine + 2-oxoglutarate = 4-hydroxyphenylpyruvate + L-glutamate

Protein in Papaver somniferum: studied in [Lee 2011]
Substrates and products in Papaver somniferum: L-phenylalanine + 2-oxoglutarate -> 2-oxo-3-phenylpropanoate + L-glutamate [Lee 2011]; L-tryptophan + 2-oxoglutarate -> 3-(1H-indol-3-yl)-2-oxopropanoate + L-glutamate [Lee 2011]; L-tryptophan + oxaloacetate -> 3-(1H-indol-3-yl)-2-oxopropanoate + L-glycine [Lee 2011]; L-tryptophan + pyruvate -> 3-(1H-indol-3-yl)-2-oxopropanoate + L-alanine [Lee 2011]; L-tyrosine + 2-oxoglutarate -> 4-hydroxyphenylpyruvate + L-glutamate [Lee 2011]
KM in Papaver somniferum: 0.35 mM for 2-oxoglutarate (pH 8.5, 30°C) [Lee 2011]; 1.82 mM for L-tyrosine (pH 8.5, 30°C) [Lee 2011]; 2.45 mM for pyruvate (pH 8.5, 30°C) [Lee 2011]; 6.33 mM for L-phenylalanine (pH 8.5, 30°C) [Lee 2011]; 7.83 mM for L-tryptophan (pH 8.5, 30°C) [Lee 2011]; 56.13 mM for oxaloacetate (pH 8.5, 30°C) [Lee 2011]
kcat in Papaver somniferum: 0.08 s-1 for L-phenylalanine (pH 8.5, 30°C) [Lee 2011]; 0.22 s-1 for 2-oxoglutarate (pH 8.5, 30°C) [Lee 2011]; 0.24 s-1 for L-tyrosine (pH 8.5, 30°C) [Lee 2011]; 0.34 s-1 for pyruvate (pH 8.5, 30°C) [Lee 2011]; 0.36 s-1 for L-tryptophan (pH 8.5, 30°C) [Lee 2011]; 0.37 s-1 for oxaloacetate (pH 8.5, 30°C) [Lee 2011]
kcat/KM in Papaver somniferum: 0.01 mM-1 s-1 for oxaloacetate (pH 8.5, 30°C) [Lee 2011]; 0.01 mM-1 s-1 for L-phenylalanine (pH 8.5, 30°C) [Lee 2011]; 0.13 mM-1 s-1 for L-tyrosine (pH 8.5, 30°C) [Lee 2011]; 0.14 mM-1 s-1 for pyruvate (pH 8.5, 30°C) [Lee 2011]; 0.63 mM-1 s-1 for 2-oxoglutarate (pH 8.5, 30°C) [Lee 2011]
Function in Papaver somniferum: malfunction (virus-induced gene silencing is used to evaluate the contribution of TyrAT to benzylisoquinoline alkaloids metabolism in opium poppy. TyrAT transcript levels were reduced by at least 80% in silenced plants compared with controls and show a moderate reduction in total alkaloid content) [Lee 2011]
Source tissue in Papaver somniferum: root (transcripts highly detected) [Lee 2011]; stem (transcripts highly detected) [Lee 2011]
Molecular weight in Papaver somniferum: 46000 Da [Lee 2011]
pH optimum in Papaver somniferum: 8.5 [Lee 2011]
Temperature optimum in Papaver somniferum: 30 °C (assay at) [Lee 2011]
Names used in Papaver somniferum: TyrAT [Lee 2011]; tyrosine aminotransferase [Lee 2011]

Protein in Anchusa officinalis: studied in [De-Eknamkul 1987]
Natural substrates and products in Anchusa officinalis: L-tyrosine + 2-oxoglutarate -> 4-hydroxyphenylpyruvate + L-glutamate (first step in tyrosine pathway leading to the formation of rosmarinic acid (alpha-O-caffeoyl-3,4-dihydroxyphenyllactic acid)) [De-Eknamkul 1987]
Substrates and products in Anchusa officinalis: L-aspartate + 2-oxoglutarate -> oxaloacetate + L-glutamate (isoenzymes TAT-2 and TAT-3, best substrate for isoenzyme TAT-3) [De-Eknamkul 1987]; L-tyrosine + 2-oxoglutarate -> 4-hydroxyphenylpyruvate + L-glutamate (isoenzymes TAT-1, TAT-2 and TAT-3 show a pronounced preference for L-tyrosine over other aromatic amino acids) [De-Eknamkul 1987]; L-tyrosine + 2-oxoglutarate -> 4-hydroxyphenylpyruvate + L-glutamate (isoenzyme TAT-1: oxaloacetate and 2-oxoglutarate utilized equally well as amino acceptor, isoenzyme TAT-2: oxaloacetate is most effective, isoenzyme TAT-3: 2-oxoglutarate is most effective) [De-Eknamkul 1987]; L-tyrosine + oxaloacetate -> 4-hydroxyphenylpyruvate + L-aspartate [De-Eknamkul 1987]
Inhibitors (-) in Anchusa officinalis: 3,4-Dihydroxyphenyllactate (strong inhibition of all the three TAT isoenzymes) [De-Eknamkul 1987]; rosmarinic acid (isoenzymes TAT-2 and TAT-3) [De-Eknamkul 1987]
KM in Anchusa officinalis: 0.45 mM for L-tyrosine (pH 9.2, 40°C, isoenzyme TAT-3) [De-Eknamkul 1987]; 5 mM for L-tyrosine (pH 9.2, 40°C, isoenzyme TAT-2) [De-Eknamkul 1987]; 20 mM for L-tyrosine (pH 9.2, 40°C, isoenzyme TAT-1) [De-Eknamkul 1987]
Specific activity in Anchusa officinalis: activities for different isoenzymes [De-Eknamkul 1987]
Source tissue in Anchusa officinalis: cell suspension culture [De-Eknamkul 1987]
Subunits in Anchusa officinalis: tetramer (4 * 43000, isoenzyme TAT-1, SDS-PAGE) [De-Eknamkul 1987]; tetramer (4 * 56000, isoenzyme TAT-2, SDS-PAGE) [De-Eknamkul 1987]
Molecular weight in Anchusa officinalis: 43000 Da (4 * 43000, isoenzyme TAT-1, SDS-PAGE) [De-Eknamkul 1987]; 56000 Da (4 * 56000, isoenzyme TAT-2, SDS-PAGE) [De-Eknamkul 1987]; 180000 Da (isoenzyme TAT-1, gel filtration) [De-Eknamkul 1987]; 220000 Da (isoenzymes TAT-2 and TAT-3, gel filtration) [De-Eknamkul 1987]
pH optimum in Anchusa officinalis: optimum pH for the isoenzyme TAT-2 is above pH 9.6 [De-Eknamkul 1987]; 9 (L-tyrosine as substrate, isoenzyme TAT-1) [De-Eknamkul 1987]
pH range in Anchusa officinalis: 8.8-9.4 (L-tyrosine as substrate, isoenzyme TAT-3) [De-Eknamkul 1987]
Temperature optimum in Anchusa officinalis: 40 °C (assay at) [De-Eknamkul 1987]
Thermal stability in Anchusa officinalis: 50 °C (15 min, 50% loss of activity, isoenzyme TAT-3) [De-Eknamkul 1987]; 55 °C (15 min, 50% loss of activity, isoenzyme TAT-2) [De-Eknamkul 1987]; 65 °C (15 min, 50% loss of activity, isoenzyme TAT-1) [De-Eknamkul 1987]
Purification in Anchusa officinalis: three isoenzymes TAT-1, TAT-2 and TAT-3, isolated using anion-exchange chromatography and electrofocusing [De-Eknamkul 1987]

Protein in Malus domestica: A0A2K9VNZ8, A0A2K9VP07, A0A2K9VP55 (A0A2K9VNZ8: cultivar Golden Delicious; A0A2K9VP07: cultivar Golden Delicious; A0A2K9VP55: cultivar Golden Delicious) [Wang 2018]
Natural substrates and products in Malus domestica: L-tyrosine + 2-oxoglutarate <=> 4-hydroxyphenylpyruvate + L-glutamate [Wang 2018]
Function in Malus domestica: physiological function (overexpression of isoform TAT2 in Arabidopsis enhances tolerance to drought stress and osmotic stress) [Wang 2018]
Expression in Malus domestica: up-regulated (gene expression of isoform TAT2 is upregulated under drought stress) [Wang 2018]; up-regulated (gene expression of isoform TAT3 is upregulated under drought stress) [Wang 2018]
Source tissue in Malus domestica: flower [Wang 2018]; flower (strongest expression) [Wang 2018]; fruit [Wang 2018]; leaf [Wang 2018]; leaf (strongest expression) [Wang 2018]; root [Wang 2018]; root (strongest expression) [Wang 2018]; stem [Wang 2018]; stem (strongest expression) [Wang 2018]
Subunits in Malus domestica: x * 46276, isoform TAT3, calculated from amino acid sequence [Wang 2018]; x * 46798, isoform TAT1, calculated from amino acid sequence [Wang 2018]; x * 47249, isoform TAT2, calculated from amino acid sequence [Wang 2018]
pI in Malus domestica: 5.3 (isoform TAT1, calculated from amino acid sequence) [Wang 2018]; 5.7 (isoform TAT2, calculated from amino acid sequence) [Wang 2018]; 5.8 (isoform TAT3, calculated from amino acid sequence) [Wang 2018]
Cloning in Malus domestica: expressed in Arabidopsis thaliana and apple callus [Wang 2018]
Names used in Malus domestica: TAT1 (isoform) [Wang 2018]; TAT2 (isoform) [Wang 2018]; TAT3 (isoform) [Wang 2018]; tyrosine aminotransferase [Wang 2018]

Protein in Rana temporaria: frog [Ohisalo 1977]; studied in [Ohisalo 1976]
Natural substrates and products in Rana temporaria: L-tyrosine + 2-oxoglutarate -> 4-hydroxyphenylpyruvate + L-glutamate [Ohisalo 1977]
Substrates and products in Rana temporaria: L-tyrosine + 2-oxoglutarate -> 4-hydroxyphenylpyruvate + L-glutamate (specific for 2-oxoglutarate as the amino group acceptor) [Ohisalo 1977]; L-tyrosine + oxaloacetate -> 4-hydroxyphenylpyruvate + L-aspartate (no activity) [Ohisalo 1977]; L-tyrosine + 2-oxoglutarate -> 4-hydroxyphenylpyruvate + L-glutamate [Ohisalo 1976]
Activators (+) in Rana temporaria: adrenaline (activation is independent of the concentration of tyrosine, maximal activation achieved with 7-10 micromolar of adrenaline) [Ohisalo 1977]; dopamine (slight activation) [Ohisalo 1977]; metanephrine (slight activation) [Ohisalo 1977]; noradrenaline (slight activation) [Ohisalo 1977]
Inhibitors (-) in Rana temporaria: Aminooxyacetate (probably acts reacting with the cofactor) [Ohisalo 1977]; Canaline (probably acts reacting with the cofactor) [Ohisalo 1977]; homogentisate (half-maximal inhibition with 15 micromolar) [Ohisalo 1977]
KM in Rana temporaria: non-Michaelis complex kinetic [Ohisalo 1977]
Specific activity in Rana temporaria: 203 µmol/min/mg (isoenzyme I) [Ohisalo 1977]
Localisation in Rana temporaria: cytoplasm [Ohisalo 1976]
Source tissue in Rana temporaria: liver [Ohisalo 1977, Ohisalo 1976]
Molecular weight in Rana temporaria: 85000 Da (gel filtration, isoforms I and II) [Ohisalo 1977]
Temperature optimum in Rana temporaria: 37 °C (assay at) [Ohisalo 1977]
Purification in Rana temporaria: partial purification of two isoenzymes, using several chromatographic steps [Ohisalo 1977]

Protein in Agama agama: rainbow lizard [Echetebu 1987]
Substrates and products in Agama agama: L-tyrosine + 2-oxoglutarate -> 4-hydroxyphenylpyruvate + L-glutamate (highly specific for: L-tyrosine) [Echetebu 1987]
Inhibitors (-) in Agama agama: Ag2+ [Echetebu 1987]; Ca2+ [Echetebu 1987]; Hg2+ [Echetebu 1987]; L-glutamate (competitive inhibition) [Echetebu 1987]; Mn2+ [Echetebu 1987]; Zn2+ [Echetebu 1987]
Ki in Agama agama: inhibition due to L-glutamate [Echetebu 1987]
Localisation in Agama agama: cytoplasm [Echetebu 1987]
Source tissue in Agama agama: liver [Echetebu 1987]
Molecular weight in Agama agama: 130000 Da [Echetebu 1987]
pH optimum in Agama agama: 7.6 [Echetebu 1987]
Thermal stability in Agama agama: 2-oxoglutarate protects against thermal inactivation [Echetebu 1987]; pyridoxal 5'-phosphate protects against thermal inactivation [Echetebu 1987]
Stability in Agama agama: 2-oxoglutarate protects against thermal inactivation [Echetebu 1987]; pyridoxal 5'-phosphate protects against thermal inactivation [Echetebu 1987]; sensitive to SH inactivation [Echetebu 1987]
Purification in Agama agama: partial, using ammonium sulfate precipitation and several chromatographic steps [Echetebu 1987]

Protein in Entodinium caudatum: studied in [Amin 2004]
Inhibitors (-) in Entodinium caudatum: AgNO3 (10 mM, complete inhibition) [Amin 2004]; Aminooxyacetate (1 mM, complete inhibition) [Amin 2004]; CuSO4 (10 mM, complete inhibition) [Amin 2004]; EDTA (1 mM, 21% residual activity) [Amin 2004]; kynuric acid (10 mM, complete inhibition) [Amin 2004]; phenylhydrazine (1 mM, complete inhibition) [Amin 2004]; SnCl2 (10 mM, complete inhibition) [Amin 2004]; sodium dodecylsulfate (1 mM, complete inhibition) [Amin 2004]
Localisation in Entodinium caudatum: soluble [Amin 2004]
Subunits in Entodinium caudatum: x * 65000, SDS-PAGE [Amin 2004]
Molecular weight in Entodinium caudatum: 65000 Da (x * 65000, SDS-PAGE) [Amin 2004]
pH optimum in Entodinium caudatum: 6 [Amin 2004]
pH range in Entodinium caudatum: 5-10.5 [Amin 2004]
Temperature optimum in Entodinium caudatum: 45 °C [Amin 2004]
Temperature range in Entodinium caudatum: 55 °C (decrease in activity above) [Amin 2004]
Thermal stability in Entodinium caudatum: 60 °C (stable below) [Amin 2004]

Protein in Trichoderma viride: studied in [Echetebu 1982]
Substrates and products in Trichoderma viride: L-phenylalanine + 2-oxoglutarate -> phenylpyruvate + L-glutamate (no activity) [Echetebu 1982]; L-tyrosine + 2-oxoglutarate -> 4-hydroxyphenylpyruvate + L-glutamate (highly specific for: L-tyrosine) [Echetebu 1982]; L-tyrosine + oxaloacetate -> 4-hydroxyphenylpyruvate + L-aspartate (no activity) [Echetebu 1982]; tryptophan + 2-oxoglutarate -> 3-indole-2-oxopropanoate + L-glutamate (no activity) [Echetebu 1982]
KM in Trichoderma viride: 0.25 mM for 2-oxoglutarate (pH 7.6, 37°C) [Echetebu 1982]; 0.5 mM for L-tyrosine (pH 7.6, 37°C) [Echetebu 1982]
Molecular weight in Trichoderma viride: 110000 Da (gel filtration) [Echetebu 1982]
pH optimum in Trichoderma viride: 7.6 [Echetebu 1982]
pH range in Trichoderma viride: 6-8 [Echetebu 1982]
Temperature optimum in Trichoderma viride: 37 °C (assay at) [Echetebu 1982]
Purification in Trichoderma viride: partial, using gel filtration [Echetebu 1982]

Protein in Escherichia coli: studied in [Ko 1999, Rothman 2004]
Substrates and products in Escherichia coli: L-tyrosine + 2-oxoglutarate -> 4-hydroxyphenylpyruvate + L-glutamate [Ko 1999, Rothman 2004]
KM in Escherichia coli: 0.21 mM for L-tyrosine (aspartate aminotransferase with mutations HEX and I73V, A293D, pH 8.0, 25°C) [Rothman 2004]; 0.29 mM for L-tyrosine (aspartate aminotransferase with mutations HEX and I73V, pH 8.0, 25°C) [Rothman 2004]; 0.33 mM for L-tyrosine (aspartate aminotransferase with mutations HEX and A293D, pH 8.0, 25°C) [Rothman 2004]
kcat in Escherichia coli: 24 s-1 for L-tyrosine (aspartate aminotransferase with mutations HEX, pH 8.0, 25°C) [Rothman 2004]; 25.6 s-1 for L-tyrosine (aspartate aminotransferase with mutations HEX and I73V, pH 8.0, 25°C) [Rothman 2004]; 35.7 s-1 for L-tyrosine (aspartate aminotransferase with mutations HEX and I73V, A293D, pH 8.0, 25°C) [Rothman 2004]; 39 s-1 for L-tyrosine (aspartate aminotransferase with mutations HEX and A293D, pH 8.0, 25°C) [Rothman 2004]
Variants in Escherichia coli: switch of aspartate aminotransferase to use of tyrosine substrate by introduction of six mutations obtained by rational design and termed HEX plus mutation A293D or mutation I73V [Rothman 2004]
Crystal structure in Escherichia coli: low resolution structure of the enzyme bound to pyridoxal 5'-phosphate [Ko 1999]

Protein in Staphylococcus aureus: A0A163U8E7 [Seetharamappa 2007]
Substrates and products in Staphylococcus aureus: L-tyrosine + 2-oxoglutarate -> 4-hydroxyphenylpyruvate + L-glutamate [Seetharamappa 2007]
Cofactors in Staphylococcus aureus: pyridoxal 5'-phosphate (dependent) [Seetharamappa 2007]
Subunits in Staphylococcus aureus: dimer (S-75 gel filtration) [Seetharamappa 2007]
Molecular weight in Staphylococcus aureus: 48170 Da (X-ray crystallography) [Seetharamappa 2007]; 50000 Da (SDS-PAGE) [Seetharamappa 2007]
pI in Staphylococcus aureus: 5.25 (2D-PAGE) [Seetharamappa 2007]
Crystal structure in Staphylococcus aureus: hanging drop vapour diffusion method using 23.6% (w/v) PEG 4000, 0.1 M HEPES, pH 8.0 [Seetharamappa 2007]
Cloning in Staphylococcus aureus: expressed in Escherichia coli [Seetharamappa 2007]
Purification in Staphylococcus aureus: nickel Sepharose 6 fast flow chromatography, HiPrep 26/10 desalting column chromatography, and S-75 gel filtration [Seetharamappa 2007]
Names used in Staphylococcus aureus: Sar2028 [Seetharamappa 2007]

Protein in Crithidia fasciculata: studied in [Rege 1987]
Substrates and products in Crithidia fasciculata: L-phenylalanine + 2-oxoglutarate -> phenylpyruvate + L-glutamate [Rege 1987]; L-tyrosine + 2-oxoglutarate -> 4-hydroxyphenylpyruvate + L-glutamate [Rege 1987]; L-tyrosine + oxaloacetate -> 4-hydroxyphenylpyruvate + L-aspartate [Rege 1987]
Post-translational modification in Crithidia fasciculata: not a glycoprotein [Rege 1987]
Subunits in Crithidia fasciculata: heterodimer (1 * 50000 + 1 * 48000) [Rege 1987]
Molecular weight in Crithidia fasciculata: 48000 Da (1 * 50000 + 1 * 48000) [Rege 1987]; 50000 Da (1 * 50000 + 1 * 48000) [Rege 1987]; 100000 Da [Rege 1987]
Purification in Crithidia fasciculata: partial [Rege 1987]

Protein in Leishmania major: studied in [Marciano 2009]
Substrates and products in Leishmania major: L-methionine + 2-oxoglutarate -> 4-methylsulfanyl-2-oxobutanoate + L-glutamate [Marciano 2009]; L-tyrosine + 2-oxoglutarate -> 4-hydroxyphenylpyruvate + L-glutamate [Marciano 2009]; leishmanial TAT is deprived of ALAT activity and exhibits undetectable activity towards leucine, glutamine and cysteine, leishmanial TAT reveals undetectable activity when other 2-oxoacids such as 2-oxoglutarate, glyoxylate, 2-oxoisovalerate and 2-oxoisocaproate are assayed at a concentration up to 10 mM, the leishmanial enzyme displays almost identical preference for 2-oxo-4-methylthiobutyrate, pyruvate and 2-oxobutyrate [Marciano 2009]
Localisation in Leishmania major: cytosol [Marciano 2009]
Molecular weight in Leishmania major: 49600 Da (calculated from amino acid sequence) [Marciano 2009]
Cloning in Leishmania major: expressed in Escherichia coli BL21-CodonPlus (DE3)RIL cells [Marciano 2009]
Purification in Leishmania major: Ni-NTA column chromatography [Marciano 2009]
Names used in Leishmania major: TAT [Marciano 2009]; tyrosine aminotransferase [Marciano 2009]

Protein in Oncorhynchus mykiss: studied in [Peragon 2008]
Substrates and products in Oncorhynchus mykiss: L-tyrosine + 2-oxoglutarate -> 4-hydroxyphenylpyruvate + L-glutamate [Peragon 2008]
KM in Oncorhynchus mykiss: 1.86 mM for L-tyrosine (in liver) [Peragon 2008]; 2.5-5 mM for L-tyrosine (in white muscle) [Peragon 2008]
Expression in Oncorhynchus mykiss: up-regulated (in starved trout, TyrAT activity in liver and white muscle is about 64 and 267%, respectively, higher than control. After 9 days of refeeding, the control values recover, although, at 6 h of refeeding, hepatic TyrAT activity is higher than that for starvation) [Peragon 2008]
Source tissue in Oncorhynchus mykiss: liver [Peragon 2008]; white muscle [Peragon 2008]
Names used in Oncorhynchus mykiss: TyrAT [Peragon 2008]; tyrosine aminotransferase [Peragon 2008]

Protein in Drosophila hydei: studied in [Belew 1981]
Substrates and products in Drosophila hydei: L-tyrosine + 2-oxoglutarate -> 4-hydroxyphenylpyruvate + L-glutamate [Belew 1981]
Inhibitors (-) in Drosophila hydei: 2-oxoglutarate (substrate inhibition at high concentration) [Belew 1981]
Source tissue in Drosophila hydei: salivary gland [Belew 1981]
Subunits in Drosophila hydei: monomer (1 * ?, SDS-PAGE) [Belew 1981]
pH optimum in Drosophila hydei: 6.8 [Belew 1981]
Purification in Drosophila hydei: partial [Belew 1981]

Protein in Felis catus: studied in [Bai 1998]
Substrates and products in Felis catus: L-tyrosine + 2-oxoglutarate -> 4-hydroxyphenylpyruvate + L-glutamate [Bai 1998]
KM in Felis catus: 2.1 mM for L-tyrosine (pH 7.6, 37°C) [Bai 1998]
Specific activity in Felis catus: effect of vitamin B-6 deficiency on activity [Bai 1998]
Purification in Felis catus: partial [Bai 1998]

Protein in Scutellaria baicalensis: A0A0A7DPK0, A0A0A7DQ59 [Kim 2014]
Source tissue in Scutellaria baicalensis: flower (highest transcript level, and also accumulation of rosmarinic acid) [Kim 2014]; transcript level in root is very low, accumulation of rosmarinic acid is 28 times lower in root than in flower [Kim 2014]
Names used in Scutellaria baicalensis: TAT1 [Kim 2014]; TAT2 [Kim 2014]

Protein in Vitis vinifera x Vitis riparia / Vitis vinifera x Vitis vinifera: studied in [Battilana 2009]
Function in Vitis vinifera x Vitis riparia / Vitis vinifera x Vitis vinifera: physiological function (involved in aromatic amino acid metabolism) [Battilana 2009]
Names used in Vitis vinifera x Vitis riparia / Vitis vinifera x Vitis vinifera: TAT [Battilana 2009]; tyrosine aminotransferase [Battilana 2009]

Protein in Gallus gallus: chicken [Tabiri 2002]
Specific activity in Gallus gallus: effect of chronic heat stress on activity [Tabiri 2002]

References:
[Echetebu 1982] Echetebu, C.O. Some properties of tyrosine aminotransferase from Trichoderma viride (1982), J. Gen. Microbiol., 128, 2735-2738.
[De-Eknamkul 1987] De-Eknamkul, W.; Ellis, B.E. Purification and characterization of tyrosine aminotransferase activities from Anchusa officinalis cell cultures (1987), Arch. Biochem. Biophys., 257, 430-438.
[Ohisalo 1977] Ohisalo, J.J.; Andersson, S.M.; Pispa, J.P. Partial purification and properties of frog liver tyrosine aminotransferase (1977), Biochem. J., 163, 411-417.
[Rege 1987] Rege, A.A. Purification and characterization of a tyrosine aminotransferase from Crithidia fasciculata (1987), Mol. Biochem. Parasitol., 25, 1-9.
[Echetebu 1987] Echetebu, C.O.; Ifem, F.M.; Echetebu, Z.O. Hepatic tyrosine aminotransferase from the rainbow lizard Agama agama: purification and some properties (1987), Biochimie, 69, 223-230.
[Belew 1981] Belew, K.; Brady, T. Tyrosine aminotransferase from Drosophila hydei salivary glands: characterization, purification and antibody production (1981), Insect Biochem., 11, 239-245.
[Ohisalo 1976] Ohisalo, J.J.; Pispa, J.P. Heterogeneity of hepatic tyrosine aminotransferase. Separation of the multiple forms from rat and frog liver by isoelectro focussing and hydroxyapatite column chromatography and their partial characterization (1976), Acta Chem. Scand. B, 30, 491-500.
[Bai 1998] Bai, S.C.; Rogers, Q.R.; Wong, D.L.; Sampson, D.A.; Morris, J.G. Vitamin B-6 deficiency and level of dietary protein affect hepatic tyrosine aminotransferase activity in cats (1998), J. Nutr., 128, 1995-2000.
[Ko 1999] Ko, T.P.; Wu, S.P.; Yang, W.Z.; Tsai, H.; Yuan, H.S. Crystallization and preliminary crystallographic analysis of the Escherichia coli tyrosine aminotransferase (1999), Acta Crystallogr. Sect. D, 55, 1474-1477.
[Tabiri 2002] Tabiri, H.Y.; Sato, K.; Takahashi, K.; Toyomizu, M.; Akiba, Y. Hepatic tyrosine aminotransferase activity is affected by chronic heat stress and dietary tyrosine in broiler chickens (2002), Br. Poult. Sci., 43, 629-634.
[Amin 2004] Amin, M.R.; Onodera, R.; Khan, R.I.; Wallace, R.J.; Newbold, C.J. Purification and properties of glutamate-phenylpyruvate aminotransferase from the ruminal protozoan Entodinium caudatum (2004), Aust. J. Agric. Res., 55, 991-997.
[Rothman 2004] Rothman, S.C.; Voorhies, M.; Kirsch, J.F. Directed evolution relieves product inhibition and confers in vivo function to a rationally designed tyrosine aminotransferase (2004), Protein Sci., 13, 763-772.
[Seetharamappa 2007] Seetharamappa, J.; Oke, M.; Liu, H.; McMahon, S.A.; Johnson, K.A.; Carter, L.; Dorward, M.; Zawadzki, M.; Overton, I.M.; van Niekirk, C.A.; Graham, S.; Botting, C.H.; Taylor, G.L.; White, M.F.; Barton, G.J.; Coote, P.J.; Naismith, J.H. Expression, purification, crystallization, data collection and preliminary biochemical characterization of methicillin-resistant Staphylococcus aureus Sar2028, an aspartate/tyrosine/phenylalanine pyridoxal-5-phosphate-dependent aminotransferase (2007), Acta Crystallogr. Sect. F, F63, 452-456.
[Peragon 2008] Peragon, J.; Barroso, J.; De la Higuera, M.; Lupianez, J. Serine dehydratase and tyrosine aminotransferase activities increased by long-term starvation and recovery by refeeding in rainbow trout (Oncorhynchus mykiss) (2008), J. Exp. Zool. Part A Ecol. Genet. Physiol., 309, 25-34.
[Marciano 2009] Marciano, D.; Maugeri, D.A.; Cazzulo, J.J.; Nowicki, C. Functional characterization of stage-specific aminotransferases from trypanosomatids (2009), Mol. Biochem. Parasitol., 166, 172-182.
[Battilana 2009] Battilana, J.; Costantini, L.; Emanuelli, F.; Sevini, F.; Segala, C.; Moser, S.; Velasco, R.; Versini, G.; Stella Grando, M. The 1-deoxy-D: -xylulose 5-phosphate synthase gene co-localizes with a major QTL affecting monoterpene content in grapevine (2009), Theor. Appl. Genet., 118, 653-669.
[Lee 2011] Lee, E.J.; Facchini, P.J. Tyrosine aminotransferase contributes to benzylisoquinoline alkaloid biosynthesis in opium poppy (2011), Plant Physiol., 157, 1067-1078.
[Kim 2014] Kim, Y.B.; Uddina, M.R.; Kim, Y.; Park, C.G.; Park, S.U. Molecular cloning and characterization of tyrosine aminotransferase and hydroxyphenylpyruvate reductase, and rosmarinic acid accumulation in Scutellaria baicalensis (2014), Nat. Prod. Commun., 9, 1311-1314.
[Wang 2018] Wang, H.; Dong, Q.; Duan, D.; Zhao, S.; Li, M.; van Nocker, S.; Ma, F.; Mao, K. Comprehensive genomic analysis of the tyrosine aminotransferase (TAT) genes in apple (Malus domestica) allows the identification of MdTAT2 conferring tolerance to drought and osmotic stresses in plants (2018), Plant Physiol. Biochem., 133, 81-91 .